col11a2 (ZFIN:ZDB-GENE-000208-23)
GO-CAM causal activity model. Organism: Danio rerio.

Annotated activities:
- col11a2 acts causally upstream of or within cartilage morphogenesis [PMID 19638309]
- col11a2 acts causally upstream of or within cartilage development [PMID 30249781]